iEC042_1314: Transport, Inner Membrane (part 1 of 2)
Organism: Escherichia coli 042
323 reactions and 237 genes.

- 2-Acyl-sn-glycero-3-phosphoglycerol (n-C12:0) [periplasm] → 2-Acyl-sn-glycero-3-phosphoglycerol (n-C12:0) [cytosol]. 2-Acyl-sn-glycero-3-phosphoglycerol (n-C12:0) transporter via facilitated diffusion (periplasm), encoded by EC042_3033.
- 2-Acyl-sn-glycero-3-phosphoglycerol (n-C14:0) [periplasm] → 2-Acyl-sn-glycero-3-phosphoglycerol (n-C14:0) [cytosol]. 2-Acyl-sn-glycero-3-phosphoglycerol (n-C14:0) transporter via facilitated diffusion (periplasm), encoded by EC042_3033.
- 2-Acyl-sn-glycero-3-phosphoglycerol (n-C14:1) [periplasm] → 2-Acyl-sn-glycero-3-phosphoglycerol (n-C14:1) [cytosol]. 2-Acyl-sn-glycero-3-phosphoglycerol (n-C14:1) transporter via facilitated diffusion (periplasm), encoded by EC042_3033.
- 2-Acyl-sn-glycero-3-phosphoglycerol (n-C16:0) [periplasm] → 2-Acyl-sn-glycero-3-phosphoglycerol (n-C16:0) [cytosol]. 2-Acyl-sn-glycero-3-phosphoglycerol (n-C16:0) transporter via facilitated diffusion (periplasm), encoded by EC042_3033.
- 2-Acyl-sn-glycero-3-phosphoglycerol (n-C16:1) [periplasm] → 2-Acyl-sn-glycero-3-phosphoglycerol (n-C16:1) [cytosol]. 2-Acyl-sn-glycero-3-phosphoglycerol (n-C16:1) transporter via facilitated diffusion (periplasm), encoded by EC042_3033.
- 2-Acyl-sn-glycero-3-phosphoglycerol (n-C18:0) [periplasm] → 2-Acyl-sn-glycero-3-phosphoglycerol (n-C18:0) [cytosol]. 2-Acyl-sn-glycero-3-phosphoglycerol (n-C18:0) transporter via facilitated diffusion (periplasm), encoded by EC042_3033.
- 2-Acyl-sn-glycero-3-phosphoglycerol (n-C18:1) [periplasm] → 2-Acyl-sn-glycero-3-phosphoglycerol (n-C18:1) [cytosol]. 2-Acyl-sn-glycero-3-phosphoglycerol (n-C18:1) transporter via facilitated diffusion (periplasm), encoded by EC042_3033.
- 1,2-Diacyl-sn-glycerol (didodecanoyl, n-C12:0) [periplasm] → 1,2-Diacyl-sn-glycerol (didodecanoyl, n-C12:0) [cytosol]. 1,2 diacylglycerol transport via flipping (periplasm to cytoplasm, n-C12:0), no gene assigned.
- 1,2-Diacyl-sn-glycerol (ditetradecanoyl, n-C14:0) [periplasm] → 1,2-Diacyl-sn-glycerol (ditetradecanoyl, n-C14:0) [cytosol]. 1,2 diacylglycerol transport via flipping (periplasm to cytoplasm, n-C14:0), no gene assigned.
- 1,2-Diacyl-sn-glycerol (ditetradec-7-enoyl, n-C14:1) [periplasm] → 1,2-Diacyl-sn-glycerol (ditetradec-7-enoyl, n-C14:1) [cytosol]. 1,2 diacylglycerol transport via flipping (periplasm to cytoplasm, n-C14:1), no gene assigned.
- 1,2-Diacyl-sn-glycerol (dihexadecanoyl, n-C16:0) [periplasm] → 1,2-Diacyl-sn-glycerol (dihexadecanoyl, n-C16:0) [cytosol]. 1,2 diacylglycerol transport via flipping (periplasm to cytoplasm, n-C16:0), no gene assigned.
- 1,2-Diacyl-sn-glycerol (dihexadec-9-enoyl, n-C16:1) [periplasm] → 1,2-Diacyl-sn-glycerol (dihexadec-9-enoyl, n-C16:1) [cytosol]. 1,2 diacylglycerol transport via flipping (periplasm to cytoplasm, n-C16:1), no gene assigned.
- 1,2-Diacyl-sn-glycerol (dioctadecanoyl, n-C18:0) [periplasm] → 1,2-Diacyl-sn-glycerol (dioctadecanoyl, n-C18:0) [cytosol]. 1,2 diacylglycerol transport via flipping (periplasm to cytoplasm, n-C18:0), no gene assigned.
- 1,2-Diacyl-sn-glycerol (dioctadec-11-enoyl, n-C18:1) [periplasm] → 1,2-Diacyl-sn-glycerol (dioctadec-11-enoyl, n-C18:1) [cytosol]. 1,2 diacylglycerol transport via flipping (periplasm to cytoplasm, n-C18:1), no gene assigned.
- (R)-Propane-1,2-diol [periplasm] ⇌ (R)-Propane-1,2-diol [cytosol]. (R)-Propane-1,2-diol facilitated transport (periplasm), no gene assigned.
- (S)-Propane-1,2-diol [periplasm] ⇌ (S)-Propane-1,2-diol [cytosol]. (S)-Propane-1,2-diol facilitated transport (periplasm), no gene assigned.
- 1,4-alpha-D-glucan [periplasm] + ATP [cytosol] + H2O [cytosol] → 1,4-alpha-D-glucan [cytosol] + ADP [cytosol] + H+ [cytosol] + Phosphate [cytosol]. 1,4-alpha-D-glucan transport via ABC system (periplasm), encoded by malE [EC042_4403] and malF [EC042_4402] and malG [EC042_4401] and malK [EC042_4404].
- 2,3-diaminopropionate [periplasm] + H+ [periplasm] → 2,3-diaminopropionate [cytosol] + H+ [cytosol]. 2,3-diaminopropionate transport in via proton symport, no gene assigned.
- 3-Hydroxypropanoate [cytosol] + H+ [cytosol] → 3-Hydroxypropanoate [periplasm] + H+ [periplasm]. 3-hydroxypropionate transport via proton symport (periplasm), no gene assigned.
- 2-dodecanoyl-sn-glycerol 3-phosphate [periplasm] → 2-dodecanoyl-sn-glycerol 3-phosphate [cytosol]. 2-Acyl-sn-glycero-3-phosphatidate (n-C12:0) transporter via facilitated diffusion (periplasm), encoded by EC042_3033.
- 2-tetradecanoyl-sn-glycerol 3-phosphate [periplasm] → 2-tetradecanoyl-sn-glycerol 3-phosphate [cytosol]. 2-Acyl-sn-glycero-3-phosphatidate (n-C14:0) transporter via facilitated diffusion (periplasm), encoded by EC042_3033.
- 2-tetradec-7-enoyl-sn-glycerol 3-phosphate [periplasm] → 2-tetradec-7-enoyl-sn-glycerol 3-phosphate [cytosol]. 2-Acyl-sn-glycero-3-phosphatidate (n-C14:1) transporter via facilitated diffusion (periplasm), encoded by EC042_3033.
- 2-hexadecanoyl-sn-glycerol 3-phosphate [periplasm] → 2-hexadecanoyl-sn-glycerol 3-phosphate [cytosol]. 2-Acyl-sn-glycero-3-phosphatidate (n-C16:0) transporter via facilitated diffusion (periplasm), encoded by EC042_3033.
- 2-hexadec-9-enoyl-sn-glycerol 3-phosphate [periplasm] → 2-hexadec-9-enoyl-sn-glycerol 3-phosphate [cytosol]. 2-Acyl-sn-glycero-3-phosphatidate (n-C16:1) transporter via facilitated diffusion (periplasm), encoded by EC042_3033.
- 2-octadecanoyl-sn-glycerol 3-phosphate [periplasm] → 2-octadecanoyl-sn-glycerol 3-phosphate [cytosol]. 2-Acyl-sn-glycero-3-phosphatidate (n-C18:0) transporter via facilitated diffusion (periplasm), encoded by EC042_3033.
- 2-octadec-11-enoyl-sn-glycerol 3-phosphate [periplasm] → 2-octadec-11-enoyl-sn-glycerol 3-phosphate [cytosol]. 2-Acyl-sn-glycero-3-phosphatidate (n-C18:1) transporter via facilitated diffusion (periplasm), encoded by EC042_3033.
- 2-Acyl-sn-glycero-3-phosphoethanolamine (n-C12:0) [periplasm] → 2-Acyl-sn-glycero-3-phosphoethanolamine (n-C12:0) [cytosol]. 2-Acyl-sn-glycero-3-phosphoethanolamine (n-C12:0) transporter via facilitated diffusion (periplasm), encoded by EC042_3033.
- 2-Acyl-sn-glycero-3-phosphoethanolamine (n-C14:0) [periplasm] → 2-Acyl-sn-glycero-3-phosphoethanolamine (n-C14:0) [cytosol]. 2-Acyl-sn-glycero-3-phosphoethanolamine (n-C14:0) transporter via facilitated diffusion (periplasm), encoded by EC042_3033.
- 2-Acyl-sn-glycero-3-phosphoethanolamine (n-C14:1) [periplasm] → 2-Acyl-sn-glycero-3-phosphoethanolamine (n-C14:1) [cytosol]. 2-Acyl-sn-glycero-3-phosphoethanolamine (n-C14:1) transporter via facilitated diffusion (periplasm), encoded by EC042_3033.
- 2-Acyl-sn-glycero-3-phosphoethanolamine (n-C16:0) [periplasm] → 2-Acyl-sn-glycero-3-phosphoethanolamine (n-C16:0) [cytosol]. 2-Acyl-sn-glycero-3-phosphoethanolamine (n-C16:0) transporter via facilitated diffusion (periplasm), encoded by EC042_3033.
- 2-Acyl-sn-glycero-3-phosphoethanolamine (n-C16:1) [periplasm] → 2-Acyl-sn-glycero-3-phosphoethanolamine (n-C16:1) [cytosol]. 2-Acyl-sn-glycero-3-phosphoethanolamine (n-C16:1) transporter via facilitated diffusion (periplasm), encoded by EC042_3033.
- 2-Acyl-sn-glycero-3-phosphoethanolamine (n-C18:0) [periplasm] → 2-Acyl-sn-glycero-3-phosphoethanolamine (n-C18:0) [cytosol]. 2-Acyl-sn-glycero-3-phosphoethanolamine (n-C18:0) transporter via facilitated diffusion (periplasm), encoded by EC042_3033.
- 2-Acyl-sn-glycero-3-phosphoethanolamine (n-C18:1) [periplasm] → 2-Acyl-sn-glycero-3-phosphoethanolamine (n-C18:1) [cytosol]. 2-Acyl-sn-glycero-3-phosphoethanolamine (n-C18:1) transporter via facilitated diffusion (periplasm), encoded by EC042_3033.
- 5-Methylthio-D-ribose [cytosol] + H+ [cytosol] → 5-Methylthio-D-ribose [periplasm] + H+ [periplasm]. 5-Methylthio-D-ribose transport via proton symport (periplasm), no gene assigned.
- N-Acetyl-D-glucosamine [periplasm] + Phosphoenolpyruvate [cytosol] → N-Acetyl-D-glucosamine 6-phosphate [cytosol] + Pyruvate [cytosol]. N-Acetyl-D-glucosamine transport via PEP:Pyr PTS  (periplasm), encoded by (crr [EC042_2626] and ptsG [EC042_1171] and ptsH [EC042_2624] and ptsI [EC042_2625]) or (nagE [EC042_0707] and ptsH [EC042_2624] and ptsI [EC042_2625]).
- H+ [periplasm] + Pyruvate [periplasm] ⇌ H+ [cytosol] + Pyruvate [cytosol]. Pyruvate reversible transport via proton symport (periplasm), no gene assigned.
- Acetoacetate [periplasm] + H+ [periplasm] ⇌ Acetoacetate [cytosol] + H+ [cytosol]. Acetoacetate transport via proton symport  (periplasm), encoded by atoE [EC042_2464].
- N-Acetyl-D-mannosamine [periplasm] + Phosphoenolpyruvate [cytosol] → N-Acetyl-D-mannosamine 6-phosphate [cytosol] + Pyruvate [cytosol]. N-acetyl-D-mannosamine transport via PTS  (periplasm), encoded by manX [EC042_1982] and manY [EC042_1983] and manZ [EC042_1984] and ptsH [EC042_2624] and ptsI [EC042_2625].
- N-Acetylmuramate [periplasm] + Phosphoenolpyruvate [cytosol] → N-acetylmuramate 6-phosphate [cytosol] + Pyruvate [cytosol]. N-acetylmuramate transport via PEP:Pyr PTS (periplasm), encoded by crr [EC042_2626] and murP [EC042_2638] and ptsH [EC042_2624] and ptsI [EC042_2625].
- N-Acetylneuraminate [periplasm] + H+ [periplasm] → N-Acetylneuraminate [cytosol] + H+ [cytosol]. N-acetylneuraminate proton symport (periplasm), encoded by nanT [EC042_3508].
- Acetaldehyde [periplasm] ⇌ Acetaldehyde [cytosol]. Acetaldehyde reversible transport (periplasm), spontaneous (no gene).
- Adenine [periplasm] + H+ [periplasm] ⇌ Adenine [cytosol] + H+ [cytosol]. Adenine transport via proton symport (reversible) (periplasm), encoded by EC042_3987 or EC042_4017.
- O-Acetyl-L-serine [cytosol] → O-Acetyl-L-serine [periplasm]. O-Acetyl-L-serine export via facilitated transport, encoded by EC042_2784 or eamA [EC042_1666].
- Adenosine [periplasm] + H+ [periplasm] → Adenosine [cytosol] + H+ [cytosol]. Adenosine transport in via proton symport (periplasm), encoded by nupG [EC042_3171] or nupC [EC042_2611].
- Acetate [periplasm] + H+ [periplasm] ⇌ Acetate [cytosol] + H+ [cytosol]. Acetate reversible transport via proton symport (periplasm), no gene assigned.
- Acetate [periplasm] + Sodium [periplasm] → Acetate [cytosol] + Sodium [cytosol]. Na+/Acetate symport (periplasm), encoded by actP [EC042_4438].
- Adenosylcobalamin [periplasm] + ATP [cytosol] + H2O [cytosol] → Adenosylcobalamin [cytosol] + ADP [cytosol] + H+ [cytosol] + Phosphate [cytosol]. Adenosylcobalamin transport via ABC system (periplasm), encoded by btuC [EC042_1878] and btuD [EC042_1876] and btuF [EC042_0158].
- D-Alanyl-D-alanine [periplasm] + ATP [cytosol] + H2O [cytosol] → ADP [cytosol] + D-Alanyl-D-alanine [cytosol] + H+ [cytosol] + Phosphate [cytosol]. D-alanyl-D-alanine (DalaDala) transport via ABC system (periplasm), encoded by (EC042_1619 and EC042_1618 and EC042_1617 and EC042_1616 and EC042_1615) or (dppA [EC042_3850] and dppB [EC042_3849] and dppC [EC042_3848] and dppD [EC042_3847] and dppF [EC042_3846]).
- L-Alanine [periplasm] + ATP [cytosol] + H2O [cytosol] → ADP [cytosol] + L-Alanine [cytosol] + H+ [cytosol] + Phosphate [cytosol]. L-alanine transport via ABC system (periplasm), encoded by livF [EC042_3715] and livG [EC042_3716] and livH [EC042_3718] and livJ [EC042_3721] and livM [EC042_3717].
- L-Alanine [periplasm] + H+ [periplasm] ⇌ L-Alanine [cytosol] + H+ [cytosol]. L-alanine transport in via proton symport (periplasm), no gene assigned.
- L-Alanine [periplasm] + H+ [periplasm] → L-Alanine [cytosol] + H+ [cytosol]. L-alanine transport in via proton symport (periplasm), encoded by cycA [EC042_4689].
- L-Alanine [periplasm] + Sodium [periplasm] → L-Alanine [cytosol] + Sodium [cytosol]. L-alanine transport in via sodium symport (periplasm), encoded by EC042_0008.
- Allantoin [periplasm] + H+ [periplasm] ⇌ Allantoin [cytosol] + H+ [cytosol]. Allantoin transport in via proton symport (periplasm), encoded by EC042_0554.
- 2-Oxoglutarate [periplasm] + H+ [periplasm] ⇌ 2-Oxoglutarate [cytosol] + H+ [cytosol]. 2-oxoglutarate reversible transport via symport (periplasm), encoded by kgtP [EC042_2793].
- L-Aspartate [periplasm] + ATP [cytosol] + H2O [cytosol] → ADP [cytosol] + L-Aspartate [cytosol] + H+ [cytosol] + Phosphate [cytosol]. L-aspartate transport via ABC system (periplasm) (EC 3.6.3.21), encoded by gltI [EC042_0690] and gltJ [EC042_0689] and gltK [EC042_0688] and gltL [EC042_0687].
- L-Aspartate [periplasm] + H+ [periplasm] ⇌ L-Aspartate [cytosol] + H+ [cytosol]. L-aspartate transport in via proton symport (periplasm), no gene assigned.
- L-Aspartate [periplasm] + 2 H+ [periplasm] → L-Aspartate [cytosol] + 2 H+ [cytosol]. Aspartate transport via proton symport (2 H) (periplasm), encoded by dctA [EC042_3828].
- L-Aspartate [periplasm] + 3 H+ [periplasm] → L-Aspartate [cytosol] + 3 H+ [cytosol]. L-asparate transport via proton symport (3 H) (periplasm), encoded by dcuA [EC042_4614] or dcuB [EC042_4488].
- L-Aspartate [periplasm] + H+ [periplasm] → L-Aspartate [cytosol] + H+ [cytosol]. L-aspartate transport in via proton symport (periplasm), encoded by gltP [EC042_4448].
- Beta-Alanine [periplasm] + H+ [periplasm] → Beta-Alanine [cytosol] + H+ [cytosol]. Beta-alanine transport in via proton symport (periplasm), encoded by cycA [EC042_4689].
- Biotin [periplasm] + H+ [periplasm] → Biotin [cytosol] + H+ [cytosol]. Biotin transport via proton symport (periplasm), no gene assigned.
- ATP [cytosol] + Butanesulfonate [periplasm] + H2O [cytosol] → ADP [cytosol] + Butanesulfonate [cytosol] + H+ [cytosol] + Phosphate [cytosol]. Butanesulfonate transport via ABC system (periplasm), encoded by (ssuA [EC042_1027] and ssuB [EC042_1024] and ssuC [EC042_1025]) or (tauA [EC042_0399] and tauB [EC042_0400] and tauC [EC042_0401]).
- Butyrate (n-C4:0) [periplasm] + H+ [periplasm] ⇌ Butyrate (n-C4:0) [cytosol] + H+ [cytosol]. Butyrate transport via proton symport, reversible (periplasm), encoded by atoE [EC042_2464].
- ATP [cytosol] + Cys Gly [periplasm] + H2O [cytosol] → ADP [cytosol] + Cys Gly [cytosol] + H+ [cytosol] + Phosphate [cytosol]. L-Cysteinylglycine (Cys-Gly) transport via ABC system (periplasm), encoded by dppA [EC042_3850] and dppB [EC042_3849] and dppC [EC042_3848] and dppD [EC042_3847] and dppF [EC042_3846].
- ATP [cytosol] + Cobinamide [periplasm] + H2O [cytosol] → ADP [cytosol] + Cobinamide [cytosol] + H+ [cytosol] + Phosphate [cytosol]. Cobinamide transport via ABC system (uptake, periplasm) (EC 3.6.3.33), encoded by btuC [EC042_1878] and btuD [EC042_1876] and btuF [EC042_0158].
- ATP [cytosol] + Cob(I)alamin [periplasm] + H2O [cytosol] → ADP [cytosol] + Cob(I)alamin [cytosol] + H+ [cytosol] + Phosphate [cytosol]. Cob(1)alamin transport via ABC system (periplasm) (EC 3.6.3.33), encoded by btuC [EC042_1878] and btuD [EC042_1876] and btuF [EC042_0158].
- ATP [cytosol] + Choline [periplasm] + H2O [cytosol] → ADP [cytosol] + Choline [cytosol] + H+ [cytosol] + Phosphate [cytosol]. Choline transport via ABC system (periplasm), encoded by EC042_2361 and EC042_2362 and EC042_2363 and EC042_2364.
- Choline [periplasm] + H+ [periplasm] → Choline [cytosol] + H+ [cytosol]. Choline transport via proton symport (periplasm), encoded by betT [EC042_0347] or EC042_1966.
- N,N'-diacetylchitobiose [periplasm] + Phosphoenolpyruvate [cytosol] → Diacetylchitobiose-6-phosphate [cytosol] + Pyruvate [cytosol]. Chitobiose transport via PEP:Pyr PTS (periplasm), encoded by ptsI [EC042_2625].
- ATP [cytosol] + Coprogen [periplasm] + H2O [cytosol] → ADP [cytosol] + Coprogen [cytosol] + H+ [cytosol] + Phosphate [cytosol]. Coprogen transport via ABC system (periplasm), encoded by fhuB [EC042_0153] and fhuC [EC042_0151] and fhuD [EC042_0152].
- ATP [cytosol] + L-Carnitine [periplasm] + H2O [cytosol] → ADP [cytosol] + L-Carnitine [cytosol] + H+ [cytosol] + Phosphate [cytosol]. L-carnitine transport via ABC system (periplasm), encoded by proV [EC042_2875] and proW [EC042_2876] and proX [EC042_2877].
- L-Carnitine [periplasm] + H+ [periplasm] ⇌ L-Carnitine [cytosol] + H+ [cytosol]. L-carnitine outward transport (H+ antiport), encoded by proP [EC042_4477].
- CO2 [periplasm] ⇌ CO2 [cytosol]. CO2 transporter via diffusion (periplasm), spontaneous (no gene).
- L-Carnitine [periplasm] + Gamma-butyrobetaine [cytosol] → L-Carnitine [cytosol] + Gamma-butyrobetaine [periplasm]. Carnitine/butyrobetaine antiporter (periplasm), encoded by caiT [EC042_0042].
- Cytosine [periplasm] + H+ [periplasm] → Cytosine [cytosol] + H+ [cytosol]. Cytosine transport in via proton symport (periplasm), encoded by codB [EC042_0373].
- ATP [cytosol] + Crotonobetaine [periplasm] + H2O [cytosol] → ADP [cytosol] + Crotonobetaine [cytosol] + H+ [cytosol] + Phosphate [cytosol]. Crotonobetaine transport via ABC system (periplasm), encoded by proV [EC042_2875] and proW [EC042_2876] and proX [EC042_2877].
- Crotonobetaine [periplasm] + H+ [periplasm] ⇌ Crotonobetaine [cytosol] + H+ [cytosol]. Cronobetaine outward transport (H+ antiport), encoded by proP [EC042_4477].
- Aerobactin [periplasm] + ATP [cytosol] + H2O [cytosol] → ADP [cytosol] + Aerobactin [cytosol] + H+ [cytosol] + Phosphate [cytosol]. Aerobactin transport via ABC system (periplasm), encoded by fhuB [EC042_0153] and fhuC [EC042_0151] and fhuD [EC042_0152].
- Cyanate [periplasm] + H+ [periplasm] → Cyanate [cytosol] + H+ [cytosol]. Cyanate transport via proton symport (periplasm), encoded by cynX [EC042_0378].
- ATP [cytosol] + D-Cysteine [periplasm] + H2O [cytosol] → ADP [cytosol] + D-Cysteine [cytosol] + H+ [cytosol] + Phosphate [cytosol]. D-cysteine uptake via ABC system (periplasm), no gene assigned.
- Deoxycytidine [periplasm] + H+ [periplasm] → Deoxycytidine [cytosol] + H+ [cytosol]. Deoxycytidine transport in via proton symport (periplasm), encoded by nupC [EC042_2611] or nupG [EC042_3171].
- 2-Dehydro-3-deoxy-D-gluconate [periplasm] + H+ [periplasm] ⇌ 2-Dehydro-3-deoxy-D-gluconate [cytosol] + H+ [cytosol]. 2-dehydro-3-deoxy-D-gluconate transport via proton symport, reversible (periplasm), encoded by kdgT [EC042_4282].
- Cytidine [periplasm] + H+ [periplasm] → Cytidine [cytosol] + H+ [cytosol]. Cytidine transport in via proton symport (periplasm), encoded by nupC [EC042_2611] or nupG [EC042_3171].
- H+ [periplasm] + D-Lactate [periplasm] ⇌ H+ [cytosol] + D-Lactate [cytosol]. D-lactate transport via proton symport (periplasm), encoded by glcA [EC042_3257].
- Arbutin [periplasm] + Phosphoenolpyruvate [cytosol] → Arbutin 6-phosphate [cytosol] + Pyruvate [cytosol]. Arbutin transport via PEP:Pyr PTS (periplasm), encoded by ascF [EC042_2908] and ptsH [EC042_2624] and ptsI [EC042_2625].
- Deoxyadenosine [periplasm] + H+ [periplasm] → Deoxyadenosine [cytosol] + H+ [cytosol]. Deoxyadenosine transport in via proton symport (periplasm), encoded by nupG [EC042_3171] or nupC [EC042_2611].
- Deoxyguanosine [periplasm] + H+ [periplasm] → Deoxyguanosine [cytosol] + H+ [cytosol]. Deoxyguanosine transport in via proton symport (periplasm), encoded by nupG [EC042_3171].
- Dihydroxyacetone [periplasm] ⇌ Dihydroxyacetone [cytosol]. Dihydroxyacetone transport via facilitated diffusion (periplasm), no gene assigned.
- D-Alanine [periplasm] + H+ [periplasm] → D-Alanine [cytosol] + H+ [cytosol]. D-alanine transport in via proton symport (periplasm), encoded by cycA [EC042_4689].
- Meso-2,6-Diaminoheptanedioate [periplasm] + ATP [cytosol] + H2O [cytosol] → Meso-2,6-Diaminoheptanedioate [cytosol] + ADP [cytosol] + H+ [cytosol] + Phosphate [cytosol]. M-diaminopimelic acid ABC transport (periplasm), no gene assigned.
- Deoxyinosine [periplasm] + H+ [periplasm] → Deoxyinosine [cytosol] + H+ [cytosol]. Deoxyinosine transport in via proton symport (periplasm), encoded by nupG [EC042_3171].
- Dimethyl sulfoxide [periplasm] ⇌ Dimethyl sulfoxide [cytosol]. Dimethyl sulfoxide transport via diffusion (periplasm), spontaneous (no gene).
- H+ [periplasm] + D-Serine [periplasm] → H+ [cytosol] + D-Serine [cytosol]. D-serine transport in via proton symport (periplasm), encoded by cycA [EC042_4689].
- Deoxyuridine [periplasm] + H+ [periplasm] → Deoxyuridine [cytosol] + H+ [cytosol]. Deoxyuridine transport in via proton symport (periplasm), encoded by nupG [EC042_3171] or nupC [EC042_2611].
- Ethanolamine [periplasm] + H+ [periplasm] → Ethanolamine [cytosol] + H+ [cytosol]. Ethanolamine transport in via proton symport, no gene assigned.
- ATP [cytosol] + Ethanesulfonate [periplasm] + H2O [cytosol] → ADP [cytosol] + Ethanesulfonate [cytosol] + H+ [cytosol] + Phosphate [cytosol]. Ethanesulfonate transport via ABC system (periplasm), encoded by ssuA [EC042_1027] and ssuB [EC042_1024] and ssuC [EC042_1025].
- Ethanol [periplasm] ⇌ Ethanol [cytosol]. Ethanol reversible transport via diffusion (periplasm), spontaneous (no gene).
- D-Fructose 6-phosphate [periplasm] + 2 Phosphate [cytosol] → D-Fructose 6-phosphate [cytosol] + 2 Phosphate [periplasm]. Fructose-6-phosphate transport via phosphate antiport (periplasm), encoded by uhpT [EC042_4019].
- L-Ascorbate [periplasm] + Phosphoenolpyruvate [cytosol] → L-ascorbate-6-phosphate [cytosol] + Pyruvate [cytosol]. L-ascorbate transport via PEP:Pyr PTS (periplasm), encoded by ptsH [EC042_2624] and ptsI [EC042_2625] and ulaC [EC042_4676] and ulaB [EC042_4675] and ulaA [EC042_4674].
- Formaldehyde [periplasm] ⇌ Formaldehyde [cytosol]. Formaldehyde transport via diffusion (periplasm), spontaneous (no gene).
- L-Asparagine [periplasm] + ATP [cytosol] + H2O [cytosol] → ADP [cytosol] + L-Asparagine [cytosol] + H+ [cytosol] + Phosphate [cytosol]. L-asparagine transport via ABC system (periplasm), no gene assigned.
- L-Asparagine [periplasm] + H+ [periplasm] ⇌ L-Asparagine [cytosol] + H+ [cytosol]. L-asparagine reversible transport via proton symport (periplasm), encoded by ansP [EC042_1582].
- Arsenite [cytosol] + ATP [cytosol] + H2O [cytosol] → ADP [cytosol] + Arsenite [periplasm] + H+ [cytosol] + Phosphate [cytosol]. Arsenite efflux via ATP hydrolysis (periplasm) (EC 3.6.3.16), encoded by arsB [EC042_3787].
- Enterochelin [cytosol] + H+ [periplasm] → Enterochelin [periplasm] + H+ [cytosol]. Enterochelin transport (secretion), encoded by entS [EC042_0629].
- Fructoselysine [periplasm] + H+ [periplasm] → Fructoselysine [cytosol] + H+ [cytosol]. Fructoselysine transport via proton symport (periplasm), encoded by frlA [EC042_3632].
- D-Fructuronate [periplasm] + H+ [periplasm] ⇌ D-Fructuronate [cytosol] + H+ [cytosol]. D-fructuronate transport via proton symport, reversible (periplasm), encoded by gntP [EC042_4826].
- ATP [cytosol] + Sn-Glycero-3-phosphoethanolamine [periplasm] + H2O [cytosol] → ADP [cytosol] + Sn-Glycero-3-phosphoethanolamine [cytosol] + H+ [cytosol] + Phosphate [cytosol]. Sn-glycerol-3-phosphoethanolamine transport via ABC system (periplasm), encoded by ugpA [EC042_3713] and ugpB [EC042_3714] and ugpC [EC042_3711] and ugpE [EC042_3712].
- ATP [cytosol] + Glycerophosphoglycerol [periplasm] + H2O [cytosol] → ADP [cytosol] + Glycerophosphoglycerol [cytosol] + H+ [cytosol] + Phosphate [cytosol]. Sn-glycerol-3-phosphoglycerol transport via ABC system (periplasm), encoded by ugpA [EC042_3713] and ugpB [EC042_3714] and ugpC [EC042_3711] and ugpE [EC042_3712].
- D-Fructose [periplasm] + Phosphoenolpyruvate [cytosol] → D-Fructose 6-phosphate [cytosol] + Pyruvate [cytosol]. Fructose transport via PEP:Pyr PTS (f6p generating) (periplasm), encoded by manX [EC042_1982] and manY [EC042_1983] and manZ [EC042_1984] and ptsH [EC042_2624] and ptsI [EC042_2625].
- ATP [cytosol] + Sn-Glycero-3-phospho-1-inositol [periplasm] + H2O [cytosol] → ADP [cytosol] + Sn-Glycero-3-phospho-1-inositol [cytosol] + H+ [cytosol] + Phosphate [cytosol]. Sn-glycerol-3-phosphoethanolamine transport via ABC system (periplasm), encoded by ugpA [EC042_3713] and ugpB [EC042_3714] and ugpC [EC042_3711] and ugpE [EC042_3712].
- ATP [cytosol] + Sn-Glycero-3-phosphocholine [periplasm] + H2O [cytosol] → ADP [cytosol] + Sn-Glycero-3-phosphocholine [cytosol] + H+ [cytosol] + Phosphate [cytosol]. Sn-glycerol-3-phosphocholine transport via ABC system (periplasm), encoded by ugpA [EC042_3713] and ugpB [EC042_3714] and ugpC [EC042_3711] and ugpE [EC042_3712].
- D-Fructose [periplasm] + Phosphoenolpyruvate [cytosol] → D-Fructose 1-phosphate [cytosol] + Pyruvate [cytosol]. D-fructose transport via PEP:Pyr PTS (periplasm), encoded by fruA [EC042_2400] and fruB [EC042_2402] and ptsH [EC042_2624] and ptsI [EC042_2625].
- ATP [cytosol] + Glycerophosphoserine [periplasm] + H2O [cytosol] → ADP [cytosol] + Glycerophosphoserine [cytosol] + H+ [cytosol] + Phosphate [cytosol]. Sn-glycerol-3-phosphoserine transport via ABC system (periplasm), encoded by ugpA [EC042_3713] and ugpB [EC042_3714] and ugpC [EC042_3711] and ugpE [EC042_3712].
- D-Glucose 6-phosphate [periplasm] + 2 Phosphate [cytosol] → D-Glucose 6-phosphate [cytosol] + 2 Phosphate [periplasm]. Glucose-6-phosphate transport via phosphate antiport (periplasm), encoded by uhpT [EC042_4019].
- L-Galactonate [periplasm] + H+ [periplasm] → L-Galactonate [cytosol] + H+ [cytosol]. L-galactonate transport via proton symport (periplasm), encoded by EC042_4853.
- D-Galactonate [periplasm] + H+ [periplasm] → D-Galactonate [cytosol] + H+ [cytosol]. D-galactonate transport via proton symport (periplasm), encoded by dgoT [EC042_4047].
- D-Galactarate [periplasm] + H+ [periplasm] ⇌ D-Galactarate [cytosol] + H+ [cytosol]. D-galactarte transport via proton symport, reversible (periplasm), encoded by gudP [EC042_2987] or garP [EC042_3417].
- Galactitol [periplasm] + Phosphoenolpyruvate [cytosol] → Galactitol 1-phosphate [cytosol] + Pyruvate [cytosol]. Galactitol transport via PEP:Pyr PTS (periplasm), encoded by gatA [EC042_2326] and gatB [EC042_2325] and gatC [EC042_2324] and ptsH [EC042_2624] and ptsI [EC042_2625].
- D-Galacturonate [periplasm] + H+ [periplasm] ⇌ D-Galacturonate [cytosol] + H+ [cytosol]. D-galacturonate transport via proton symport, reversible (periplasm), encoded by exuT [EC042_3387].
- D-Galactose [periplasm] + H+ [periplasm] → D-Galactose [cytosol] + H+ [cytosol]. D-galactose transport in via proton symport (periplasm), encoded by galP [EC042_3150].
- D-Glucosamine 6-phosphate [periplasm] + 2 Phosphate [cytosol] → D-Glucosamine 6-phosphate [cytosol] + 2 Phosphate [periplasm]. D-Glucosamine 6-phosphate transport via phosphate antiport (periplasm), encoded by uhpT [EC042_4019].
- ATP [cytosol] + D-Galactose [periplasm] + H2O [cytosol] → ADP [cytosol] + D-Galactose [cytosol] + H+ [cytosol] + Phosphate [cytosol]. D-galactose transport via ABC system (periplasm) (EC 3.6.3.17), encoded by (mglA [EC042_2382] and mglB [EC042_2383] and mglC [EC042_2381]) or (EC042_4709 and EC042_4706 and ytfR and EC042_4708).
- L-Fucose [periplasm] + H+ [periplasm] ⇌ L-Fucose [cytosol] + H+ [cytosol]. L-fucose transport via proton symport (periplasm), encoded by fucP [EC042_3000].
- D-Glucosamine [periplasm] + Phosphoenolpyruvate [cytosol] → D-Glucosamine 6-phosphate [cytosol] + Pyruvate [cytosol]. D-glucosamine transport via PEP:Pyr PTS (periplasm), encoded by manX [EC042_1982] and manY [EC042_1983] and manZ [EC042_1984] and ptsH [EC042_2624] and ptsI [EC042_2625].
- Fumarate [periplasm] + 2 H+ [periplasm] → Fumarate [cytosol] + 2 H+ [cytosol]. Fumarate transport via proton symport (2 H) (periplasm), encoded by dctA [EC042_3828].
- D-Glucuronate [periplasm] + H+ [periplasm] ⇌ D-Glucuronate [cytosol] + H+ [cytosol]. D-glucuronate transport via proton symport, reversible (periplasm), encoded by kdgT [EC042_4282] or exuT [EC042_3387].
- ATP [cytosol] + D-Glucose [periplasm] + H2O [cytosol] → ADP [cytosol] + D-Glucose [cytosol] + H+ [cytosol] + Phosphate [cytosol]. D-glucose transport via ABC system (periplasm) (EC 3.6.3.17), encoded by mglA [EC042_2382] and mglB [EC042_2383] and mglC [EC042_2381].
- D-Glucose [periplasm] + Phosphoenolpyruvate [cytosol] → D-Glucose 6-phosphate [cytosol] + Pyruvate [cytosol]. D-glucose transport via PEP:Pyr PTS (periplasm), encoded by (crr [EC042_2626] and malX [EC042_1789] and ptsH [EC042_2624] and ptsI [EC042_2625]) or (crr [EC042_2626] and ptsG [EC042_1171] and ptsH [EC042_2624] and ptsI [EC042_2625]) or (manX [EC042_1982] and manY [EC042_1983] and manZ [EC042_1984] and ptsH [EC042_2624] and ptsI [EC042_2625]).
- D-Glucose [periplasm] + H+ [periplasm] → D-Glucose [cytosol] + H+ [cytosol]. D-glucose transport in via proton symport (periplasm), encoded by galP [EC042_3150].
- Fumarate [periplasm] + 3 H+ [periplasm] → Fumarate [cytosol] + 3 H+ [cytosol]. Fumarate transport via proton symport (3 H) (periplasm), encoded by dcuA [EC042_4614] or dcuB [EC042_4488] or dcuC [EC042_0657].
- ATP [cytosol] + L-Glutamine [periplasm] + H2O [cytosol] → ADP [cytosol] + L-Glutamine [cytosol] + H+ [cytosol] + Phosphate [cytosol]. L-glutamine transport via ABC system (periplasm) (EC 3.6.3.21), encoded by glnH [EC042_0901] and glnP [EC042_0900] and glnQ [EC042_0899].
- D-Gluconate [periplasm] + H+ [periplasm] ⇌ D-Gluconate [cytosol] + H+ [cytosol]. D-gluconate transport via proton symport, reversible (periplasm), encoded by gntP [EC042_4826] or gntU [EC042_3702] or gntT [EC042_3676].
- D-Glucarate [periplasm] + H+ [periplasm] ⇌ D-Glucarate [cytosol] + H+ [cytosol]. D-glucarate transport via proton symport, reversible (periplasm), encoded by garP [EC042_3417] or gudP [EC042_2987].
- L-Glutamate [periplasm] + Sodium [periplasm] → L-Glutamate [cytosol] + Sodium [cytosol]. Na+/glutamate symport (periplasm), encoded by gltS [EC042_3986].
- 4-Aminobutanoate [cytosol] + L-Glutamate [periplasm] ⇌ 4-Aminobutanoate [periplasm] + L-Glutamate [cytosol]. 4-aminobutyrate/glutamate antiport (periplasm), encoded by gadC [EC042_1624].
- 4-Aminobutanoate [periplasm] + H+ [periplasm] → 4-Aminobutanoate [cytosol] + H+ [cytosol]. 4-aminobutyrate transport in via proton symport (periplasm), encoded by gabP [EC042_2860].
- L-Glutamate [periplasm] + H+ [periplasm] ⇌ L-Glutamate [cytosol] + H+ [cytosol]. L-glutamate transport via proton symport, reversible (periplasm), encoded by gltP [EC042_4448].
- D-Glyceraldehyde [periplasm] ⇌ D-Glyceraldehyde [cytosol]. Glyceraldehyde facilitated diffusion (periplasm), encoded by glpF [EC042_4301].
- ATP [cytosol] + Glycine betaine [periplasm] + H2O [cytosol] → ADP [cytosol] + Glycine betaine [cytosol] + H+ [cytosol] + Phosphate [cytosol]. Glycine betaine transport via ABC system (periplasm), encoded by EC042_2361 and EC042_2362 and EC042_2363 and EC042_2364.
- ATP [cytosol] + Glycerol 3-phosphate [periplasm] + H2O [cytosol] → ADP [cytosol] + Glycerol 3-phosphate [cytosol] + H+ [cytosol] + Phosphate [cytosol]. Sn-Glycerol 3-phosphate transport via ABC system (periplasm) (EC 3.6.3.20), encoded by ugpA [EC042_3713] and ugpB [EC042_3714] and ugpC [EC042_3711] and ugpE [EC042_3712].
- Glycerol 3-phosphate [periplasm] + Phosphate [cytosol] → Glycerol 3-phosphate [cytosol] + Phosphate [periplasm]. Glycerol-3-phosphate : phosphate antiporter (periplasm), encoded by glpT [EC042_2483].
- (R)-Glycerate [periplasm] + H+ [periplasm] ⇌ (R)-Glycerate [cytosol] + H+ [cytosol]. D-glycerate transport via proton symport, reversible (periplasm), encoded by gudP [EC042_2987] or garP [EC042_3417].
- Glycine betaine [periplasm] + H+ [periplasm] → Glycine betaine [cytosol] + H+ [cytosol]. Glycine betaine transport via proton symport (periplasm), encoded by EC042_1966 or proP [EC042_4477].
- ATP [cytosol] + Glycerol 2-phosphate [periplasm] + H2O [cytosol] → ADP [cytosol] + Glycerol 2-phosphate [cytosol] + H+ [cytosol] + Phosphate [cytosol]. Sn-Glycerol 2-phosphate transport via ABC system (periplasm), encoded by ugpA [EC042_3713] and ugpB [EC042_3714] and ugpC [EC042_3711] and ugpE [EC042_3712].
- Glycolate [periplasm] + Sodium [periplasm] → Glycolate [cytosol] + Sodium [cytosol]. Glycolate transport via sodium symport (periplasm), encoded by actP [EC042_4438].
- Glycolate [periplasm] + H+ [periplasm] ⇌ Glycolate [cytosol] + H+ [cytosol]. Glycolate transport via proton symport, reversible (periplasm), encoded by glcA [EC042_3257].
- Glycerol [cytosol] ⇌ Glycerol [periplasm]. Glycerol transport via channel (periplasm), encoded by glpF [EC042_4301] (can also be spontaneous).
- ATP [cytosol] + L-Glutamate [periplasm] + H2O [cytosol] → ADP [cytosol] + L-Glutamate [cytosol] + H+ [cytosol] + Phosphate [cytosol]. L-glutamate transport via ABC system (periplasm) (EC 3.6.3.21), encoded by gltI [EC042_0690] and gltJ [EC042_0689] and gltK [EC042_0688] and gltL [EC042_0687].
- Glycine [periplasm] + H+ [periplasm] → Glycine [cytosol] + H+ [cytosol]. Glycine transport in via proton symport (periplasm), encoded by cycA [EC042_4689] or EC042_1966.
- Glycine [periplasm] + H+ [periplasm] ⇌ Glycine [cytosol] + H+ [cytosol]. Glycine transport in via proton symport (periplasm), no gene assigned.
- Glycine [periplasm] + Sodium [periplasm] → Glycine [cytosol] + Sodium [cytosol]. Glycine transport in via sodium symport (periplasm), encoded by EC042_0008.
- Guanosine [periplasm] + H+ [periplasm] → Guanosine [cytosol] + H+ [cytosol]. Guanosine transport in via proton symport (periplasm), encoded by nupG [EC042_3171].
- H2O [periplasm] ⇌ H2O [cytosol]. H2O transport via diffusion (periplasm), encoded by aqpZ [EC042_0967] (can also be spontaneous).
- Guanine [periplasm] + H+ [periplasm] → Guanine [cytosol] + H+ [cytosol]. Guanine transport in via proton symport (periplasm), encoded by EC042_3987.
- Guanine [periplasm] ⇌ Guanine [cytosol]. Guanine transport via diffusion (periplasm), no gene assigned.
- Hydrogen sulfide [cytosol] → Hydrogen sulfide [periplasm]. H2s transport (periplasm), spontaneous (no gene).
- Hydrogen [periplasm] ⇌ Hydrogen [cytosol]. Hydrogen transport diffusion (periplasm), spontaneous (no gene).
- 3-hydroxycinnamic acid [periplasm] + H+ [periplasm] ⇌ 3-hydroxycinnamic acid [cytosol] + H+ [cytosol]. 3-hydroxycinnamic acid transport via proton symport, reversible (periplasm), encoded by mhpT [EC042_0390].
- ATP [cytosol] + H2O [cytosol] + L-Histidine [periplasm] → ADP [cytosol] + H+ [cytosol] + L-Histidine [cytosol] + Phosphate [cytosol]. L-histidine transport via ABC system (periplasm) (EC 3.6.3.21), encoded by hisJ [EC042_2550] and hisM [EC042_2548] and hisP [EC042_2547] and hisQ [EC042_2549].
- H+ [periplasm] + L-Histidine [periplasm] ⇌ H+ [cytosol] + L-Histidine [cytosol]. L-histidine reversible transport via proton symport (periplasm), encoded by aroP [EC042_0111].
- H+ [periplasm] + Hexanoate (n-C6:0) [periplasm] ⇌ H+ [cytosol] + Hexanoate (n-C6:0) [cytosol]. Hexanoate transport via proton symport, reversible (periplasm), encoded by atoE [EC042_2464].
- H+ [periplasm] + L-Homoserine [cytosol] → H+ [cytosol] + L-Homoserine [periplasm]. L-homoserineserine efflux via proton symport, encoded by EC042_0903 or rhtB [EC042_4204].
- 3-(3-hydroxy-phenyl)propionate [periplasm] + H+ [periplasm] ⇌ 3-(3-hydroxy-phenyl)propionate [cytosol] + H+ [cytosol]. 3-(3-hydroxyphenyl)propionate transport via proton symport, reversible (periplasm), encoded by mhpT [EC042_0390].
- L-alanine-L-glutamate [periplasm] + H+ [periplasm] → L-alanine-L-glutamate [cytosol] + H+ [cytosol]. L-alanyl-L-glutamate transport in via proton symport (periplasm), encoded by tppB [EC042_1803] or EC042_3779 or EC042_4496 or EC042_0726.
- ATP [cytosol] + H2O [cytosol] + L-Isoleucine [periplasm] → ADP [cytosol] + H+ [cytosol] + L-Isoleucine [cytosol] + Phosphate [cytosol]. L-isoleucine transport via ABC system (periplasm), encoded by livF [EC042_3715] and livG [EC042_3716] and livH [EC042_3718] and livJ [EC042_3721] and livM [EC042_3717].
- H+ [periplasm] + L-Isoleucine [periplasm] ⇌ H+ [cytosol] + L-Isoleucine [cytosol]. L-isoleucine reversible transport via proton symport (periplasm), encoded by brnQ [EC042_0433].
- ATP [cytosol] + H2O [cytosol] + L-Leucine [periplasm] → ADP [cytosol] + H+ [cytosol] + L-Leucine [cytosol] + Phosphate [cytosol]. L-leucine transport via ABC system (periplasm), encoded by (livF [EC042_3715] and livG [EC042_3716] and livH [EC042_3718] and livJ [EC042_3721] and livM [EC042_3717]) or (livF [EC042_3715] and livG [EC042_3716] and livH [EC042_3718] and livK [EC042_3719] and livM [EC042_3717]).